Reaction: PMF [side 1] + alpha-maltoheptaose [side 1] = PMF [side 2] + alpha-maltoheptaose [side 2]
Mass and charge balanced. Transport between compartments.
Compounds:
- PMF (MNXM01; mnx:PMF), H, charge 1, SMILES [H+]
- alpha-maltoheptaose (MNXM1104130; chebi:61954), C42H72O36, charge 0, SMILES OC[C@H]1O[C@H](O[C@H]2[C@H](O)[C@@H](O)[C@@H](O[C@H]3[C@H](O)[C@@H](O)[C@@H](O[C@H]4[C@H](O)[C@@H](O)[C@@H](O[C@H]5[C@H](O)[C@@H](O)[C@@H](O[C@H]6[C@H](O)[C@@H](O)[C@@H](O[C@H]7[C@H](O)[C@@H](O)[C@@H](O)O[C@@H]7CO)O[C@@H]6CO)O[C@@H]5CO)O[C@@H]4CO)O[C@@H]3CO)O[C@@H]2CO)[C@H](O)[C@@H](O)[C@@H]1O

The same reaction in each source database:
- ModelSEED: H+ [outside] + Celloheptaose [outside] = H+ [inside] + Celloheptaose [inside]

Names: TRANS-RXNAVI-26524.ce.brachyexp.CPD0-1133_CPD0-1133

Source identifiers: ModelSEED rxn29628
MetaNetX MNXR178914
